MNXR180826: phospholipid: diacylglycerol acyltransferase (18:1(11Z))

Reaction: 1,2-Diacyl-sn-glycerol (1-(9Z)-octadecenoyl,2-(11Z)-octadecenoyl, 18:1(9Z)/18:1(11Z)) (MNXM145573) + 1-(11Z)-octadecenoyl,2-(11Z)-octadecenoyl-sn-glycerol 3-phosphate (MNXM145833) = Triacylglycerol (18:1(9Z)/18:1(11Z)/18:1(11Z)) (MNXM728166) + 1-octadec-11-enoyl-sn-glycerol 3-phosphate (MNXM732146)
Not balanced or not checked.

The same reaction in each source database:
- ModelSEED rxn35069 (phospholipid: diacylglycerol acyltransferase (18:1(11Z)); R_PLDAGAT1819Z18111Z18111Z2): 1,2-Diacyl-sn-glycerol (1-(9Z)-octadecenoyl,2-(11Z)-octadecenoyl, 18:1(9Z)/18:1(11Z)) + 1-(11Z)-octadecenoyl,2-(11Z)-octadecenoyl-sn-glycerol 3-phosphate = 1-octadec-11-enoyl-sn-glycerol 3-phosphate + Triacylglycerol (18:1(9Z)/18:1(11Z)/18:1(11Z))
